Curated chemical-gene interactions, Comparative Toxicogenomics Database (part 3 of 3)
Organism: Mus musculus

- Rimonabant inhibits the reaction [[the compound co-treated with MJN110] results in decreased detection of temperature stimulus involved in sensory perception of pain], in Foot (PMID 26791602)
- SR 144528 inhibits the reaction [[the compound co-treated with MJN110] results in decreased detection of temperature stimulus involved in sensory perception of pain], in Foot (PMID 26791602)
- the compound affects electron transport chain, in Hippocampus (PMID 21178816)
- the compound deficiency results in increased exploration behavior (PMID 27126842)
- [the compound co-treated with MJN110] results in increased fatty acid derivative metabolic process, in Brain (PMID 26791602)
- [the compound co-treated with MJN110] results in increased fatty acid derivative metabolic process, in Spinal Cord (PMID 26791602)
- [[the compound co-treated with MJN110] results in increased fatty acid derivative metabolic process] which results in increased abundance of glyceryl 2-arachidonate, in Brain (PMID 26791602)
- [[the compound co-treated with MJN110] results in increased fatty acid derivative metabolic process] which results in increased abundance of glyceryl 2-arachidonate, in Spinal Cord (PMID 26791602)
- the compound deficiency results in increased grooming behavior (PMID 27126842)
- the compound results in increased grooming behavior (PMID 37981055)
- the compound results in increased heat acclimation, in Body Regions (PMID 29499192)
- Reserpine inhibits the reaction [the compound results in increased heat acclimation], in Body Regions (PMID 29499192)
- the compound results in increased histamine secretion mediated by immunoglobulin, in Peritoneum, Mast Cells (PMID 15770054)
- the compound affects histone H3-K27 trimethylation, in Kidney (PMID 33891991)
- the compound results in decreased histone H3-K27 trimethylation, in Testis (PMID 33891991)
- the compound results in decreased histone H3-K27 trimethylation, in Ovary (PMID 33891991)
- the compound results in increased histone H3-K27 trimethylation, in Liver (PMID 33891991)
- the compound results in increased histone H3-K27 trimethylation, in Pancreas (PMID 33891991)
- the compound results in increased histone H3-K27 trimethylation, in Heart (PMID 33891991)
- the compound affects histone H3-K4 dimethylation, in Kidney (PMID 33891991)
- the compound results in increased histone H3-K4 dimethylation, in Testis (PMID 33891991)
- the compound results in increased histone H3-K4 dimethylation, in Liver (PMID 33891991)
- the compound results in increased histone H3-K4 dimethylation, in Pancreas (PMID 33891991)
- the compound results in increased histone H3-K4 dimethylation, in Heart (PMID 33891991)
- the compound results in increased histone H3-K4 dimethylation, in Ovary (PMID 33891991)
- the compound results in increased histone H3-K4 trimethylation, in Testis (PMID 33891991)
- the compound results in increased histone H3-K4 trimethylation, in Heart (PMID 33891991)
- the compound results in increased histone H3-K4 trimethylation, in Ovary (PMID 33891991)
- the compound results in increased histone H3-K4 trimethylation, in Pancreas (PMID 33891991)
- the compound results in increased histone H3-K4 trimethylation, in Liver (PMID 33891991)
- the compound results in increased histone H3-K4 trimethylation, in Kidney (PMID 33891991)
- the compound results in increased histone H3-K9 dimethylation, in Testis (PMID 33891991)
- the compound results in increased histone H3-K9 dimethylation, in Liver (PMID 33891991)
- the compound results in increased histone H3-K9 dimethylation, in Heart (PMID 33891991)
- the compound results in increased histone H3-K9 dimethylation, in Ovary (PMID 33891991)
- the compound results in increased histone H3-K9 dimethylation, in Pancreas (PMID 33891991)
- the compound results in increased histone H3-K9 dimethylation, in Kidney (PMID 33891991)
- corilagin inhibits the reaction [[the compound results in increased expression of IL1B protein] which results in increased inflammatory response], in Microglia, Cell Line, Transformed (PMID 37394652)
- corilagin inhibits the reaction [[the compound results in increased expression of IL6 protein] which results in increased inflammatory response], in Microglia, Cell Line, Transformed (PMID 37394652)
- corilagin inhibits the reaction [[the compound results in increased expression of TNF protein] which results in increased inflammatory response], in Microglia, Cell Line, Transformed (PMID 37394652)
- Minocycline inhibits the reaction [[the compound results in increased expression of IL1B protein] which results in increased inflammatory response], in Microglia, Cell Line, Transformed (PMID 37394652)
- Minocycline inhibits the reaction [[the compound results in increased expression of IL6 protein] which results in increased inflammatory response], in Microglia, Cell Line, Transformed (PMID 37394652)
- Minocycline inhibits the reaction [[the compound results in increased expression of TNF protein] which results in increased inflammatory response], in Microglia, Cell Line, Transformed (PMID 37394652)
- [the compound results in increased expression of IL1B protein] which results in increased inflammatory response, in Microglia, Cell Line, Transformed (PMID 37394652)
- [the compound results in increased expression of IL6 protein] which results in increased inflammatory response, in Microglia, Cell Line, Transformed (PMID 37394652)
- [the compound results in increased expression of TNF protein] which results in increased inflammatory response, in Microglia, Cell Line, Transformed (PMID 37394652)
- the compound results in increased inflammatory response, in Microglia, Cell Line, Transformed (PMID 37394652)
- 3-(3-bromothiophen-2-yl)-8-methyl-8-azabicyclo(3.2.1)oct-2-ene inhibits the reaction [the compound results in decreased intestinal motility], in Feces (PMID 27068812)
- the compound results in decreased intestinal motility, in Feces (PMID 27068812)
- Nicotine inhibits the reaction [the compound results in decreased intestinal motility], in Feces (PMID 27068812)
- the compound results in decreased leukocyte chemotaxis, in Leukocytes (PMID 19058542)
- the compound results in decreased leukocyte tethering or rolling, in Venules (PMID 10964586)
- the compound results in decreased leukocyte tethering or rolling, in Arterioles (PMID 10964586)
- Naloxone inhibits the reaction [the compound results in decreased leukocyte tethering or rolling], in Venules (PMID 10964586)
- Naloxone inhibits the reaction [the compound results in decreased leukocyte tethering or rolling], in Arterioles (PMID 10964586)
- the compound affects locomotion involved in locomotory behavior (PMID 23624290)
- the compound results in increased macrophage activation, in Macrophages, Cell Line (PMID 8770954)
- the compound results in increased macrophage activation, in Ascitic Fluid, Macrophages (PMID 9045750)
- the compound results in increased MAPK cascade, in Microglia, Cell Line (PMID 20600172)
- SB 216763 promotes the reaction [the compound results in increased MAPK cascade], in Microglia, Cell Line (PMID 20600172)
- the compound results in decreased mating behavior (PMID 12605406)
- [the compound results in increased susceptibility to Nicotine] which results in increased membrane depolarization, in Ileum, Myenteric Plexus, Neurons (PMID 27068812)
- corilagin inhibits the reaction [[the compound results in increased expression of AIF1 protein] which results in increased microglial cell activation], in Microglia, Cell Line, Transformed (PMID 37394652)
- dorsomorphin inhibits the reaction [Resveratrol inhibits the reaction [the compound results in increased microglial cell activation]], in Microglia, Cell Line (PMID 24756886)
- Minocycline inhibits the reaction [[the compound results in increased expression of AIF1 protein] which results in increased microglial cell activation], in Microglia, Cell Line, Transformed (PMID 37394652)
- [the compound results in decreased response to morphine] which results in increased microglial cell activation, in Spinal Cord (PMID 33607128)
- [the compound results in increased expression of AIF1 protein] which results in increased microglial cell activation, in Microglia, Cell Line, Transformed (PMID 37394652)
- the compound results in increased microglial cell activation, in Microglia, Cell Line (PMID 24756886)
- the compound results in increased microglial cell activation, in Microglia, Cell Line, Transformed (PMID 37394652)
- Resveratrol inhibits the reaction [the compound results in increased microglial cell activation], in Microglia, Cell Line (PMID 24756886)
- TCF7L2 protein promotes the reaction [[the compound results in decreased response to morphine] which results in increased microglial cell activation], in Spinal Cord (PMID 33607128)
- the compound affects mitotic cell cycle, in Hippocampus (PMID 15160390)
- the compound affects negative regulation of CREB transcription factor activity, in Nervous System, Cell Line (PMID 22454534)
- the compound results in increased negative regulation of excitatory postsynaptic potential, in Vas Deferens, Myocytes, Smooth Muscle (PMID 6259338)
- Naloxone inhibits the reaction [the compound results in increased negative regulation of excitatory postsynaptic potential], in Vas Deferens, Myocytes, Smooth Muscle (PMID 6259338)
- the compound deficiency results in increased negative regulation of feeding behavior (PMID 27126842)
- MJN110 inhibits the reaction [the compound results in decreased negative regulation of small intestinal transit], in Gastrointestinal Tract (PMID 26791602)
- the compound results in decreased negative regulation of small intestinal transit, in Gastrointestinal Tract (PMID 26791602)
- the compound affects neuron differentiation, in Embryonic Stem Cells (PMID 26877219)
- Naltrexone inhibits the reaction [the compound affects neuron differentiation], in Embryonic Stem Cells (PMID 26877219)
- the compound affects positive regulation of CREB transcription factor activity, in Brain, Cell Line, Tumor (PMID 22454534)
- [the compound results in decreased response to morphine] which results in increased positive regulation of inflammatory response, in Spinal Cord (PMID 33607128)
- [the compound results in decreased response to morphine] which results in increased positive regulation of inflammatory response, in Microglia, Cell Line (PMID 33607128)
- TCF7L2 protein promotes the reaction [[the compound results in decreased response to morphine] which results in increased positive regulation of inflammatory response], in Spinal Cord (PMID 33607128)
- TCF7L2 protein promotes the reaction [[the compound results in decreased response to morphine] which results in increased positive regulation of inflammatory response], in Microglia, Cell Line (PMID 33607128)
- [the compound results in decreased response to morphine] which results in increased positive regulation of mechanosensory behavior, in Foot, Mechanoreceptors (PMID 33607128)
- TCF7L2 protein promotes the reaction [[the compound results in decreased response to morphine] which results in increased positive regulation of mechanosensory behavior], in Foot, Mechanoreceptors (PMID 33607128)
- the compound affects regulation of calcium ion import, in Vas Deferens, Myocytes, Smooth Muscle, Neurons (PMID 6259338)
- the compound affects regulation of ERK1 and ERK2 cascade, in Nervous System, Cell Line (PMID 22454534)
- Pertussis Toxin inhibits the reaction [the compound affects regulation of ERK1 and ERK2 cascade], in Nervous System, Cell Line (PMID 22454534)
- the compound affects the reaction [normorphine affects regulation of membrane potential], in Vas Deferens, Myocytes, Smooth Muscle, Cells, Cultured (PMID 7052335)
- the compound results in decreased response to heat, in Foot (PMID 23624290, 31400342)
- the compound results in decreased response to heat, in Hindlimb (PMID 28962077)
- the compound results in decreased response to heat, in Tail (PMID 28962077)
- [the compound results in decreased response to heat] which results in decreased response to pain, in Foot (PMID 23624290)
- Naloxone inhibits the reaction [the compound results in decreased response to heat], in Foot (PMID 31400342)
- the compound results in decreased response to morphine, in Tail, Nociceptors (PMID 33607128)
- the compound results in decreased response to morphine, in Foot, Mechanoreceptors (PMID 33607128)
- the compound results in decreased response to morphine, in Microglia, Cell Line (PMID 33607128)
- [the compound results in decreased response to morphine] which results in increased expression of AIF1 protein, in Spinal Cord (PMID 33607128)
- [the compound results in decreased response to morphine] which results in increased expression of CASP1 protein, in Microglia, Cell Line (PMID 33607128)
- [the compound results in decreased response to morphine] which results in increased expression of CASP1 protein, in Spinal Cord (PMID 33607128)
- [the compound results in decreased response to morphine] which results in increased expression of IL1B protein, in Spinal Cord (PMID 33607128)
- [the compound results in decreased response to morphine] which results in increased expression of IL1B protein, in Microglia, Cell Line (PMID 33607128)
- [the compound results in decreased response to morphine] which results in increased expression of NLRP3 protein, in Microglia, Cell Line (PMID 33607128)
- [the compound results in decreased response to morphine] which results in increased expression of NLRP3 protein, in Spinal Cord (PMID 33607128)
- [the compound results in decreased response to morphine] which results in increased expression of RELA protein modified form, in Spinal Cord (PMID 33607128)
- [the compound results in decreased response to morphine] which results in increased expression of RELA protein modified form, in Microglia, Cell Line (PMID 33607128)
- [the compound results in decreased response to morphine] which results in increased expression of TCF7L2 mRNA, in Spinal Cord (PMID 33607128)
- [the compound results in decreased response to morphine] which results in increased expression of TCF7L2 mRNA, in Microglia, Cell Line (PMID 33607128)
- [the compound results in decreased response to morphine] which results in increased expression of TCF7L2 protein, in Microglia, Cell Line (PMID 33607128)
- [the compound results in decreased response to morphine] which results in increased expression of TCF7L2 protein, in Spinal Cord (PMID 33607128)
- [the compound results in decreased response to morphine] which results in increased expression of TLR4 mRNA, in Spinal Cord (PMID 33607128)
- [the compound results in decreased response to morphine] which results in increased expression of TLR4 mRNA, in Microglia, Cell Line (PMID 33607128)
- [the compound results in decreased response to morphine] which results in increased expression of TLR4 protein, in Microglia, Cell Line (PMID 33607128)
- [the compound results in decreased response to morphine] which results in increased expression of TLR4 protein, in Spinal Cord (PMID 33607128)
- [the compound results in decreased response to morphine] which results in increased expression of TNF protein, in Spinal Cord (PMID 33607128)
- [the compound results in decreased response to morphine] which results in increased expression of TNF protein, in Microglia, Cell Line (PMID 33607128)
- TCF7L2 protein promotes the reaction [the compound results in decreased response to morphine], in Tail, Nociceptors (PMID 33607128)
- TCF7L2 protein promotes the reaction [the compound results in decreased response to morphine], in Foot, Mechanoreceptors (PMID 33607128)
- TCF7L2 protein promotes the reaction [the compound results in decreased response to morphine], in Microglia, Cell Line (PMID 33607128)
- TCF7L2 protein promotes the reaction [[the compound results in decreased response to morphine] which results in increased expression of AIF1 protein], in Spinal Cord (PMID 33607128)
- TCF7L2 protein promotes the reaction [[the compound results in decreased response to morphine] which results in increased expression of CASP1 protein], in Spinal Cord (PMID 33607128)
- TCF7L2 protein promotes the reaction [[the compound results in decreased response to morphine] which results in increased expression of CASP1 protein], in Microglia, Cell Line (PMID 33607128)
- TCF7L2 protein promotes the reaction [[the compound results in decreased response to morphine] which results in increased expression of IL1B protein], in Spinal Cord (PMID 33607128)
- TCF7L2 protein promotes the reaction [[the compound results in decreased response to morphine] which results in increased expression of IL1B protein], in Microglia, Cell Line (PMID 33607128)
- TCF7L2 protein promotes the reaction [[the compound results in decreased response to morphine] which results in increased expression of NLRP3 protein], in Spinal Cord (PMID 33607128)
- TCF7L2 protein promotes the reaction [[the compound results in decreased response to morphine] which results in increased expression of NLRP3 protein], in Microglia, Cell Line (PMID 33607128)
- TCF7L2 protein promotes the reaction [[the compound results in decreased response to morphine] which results in increased expression of RELA protein modified form], in Spinal Cord (PMID 33607128)
- TCF7L2 protein promotes the reaction [[the compound results in decreased response to morphine] which results in increased expression of RELA protein modified form], in Microglia, Cell Line (PMID 33607128)
- TCF7L2 protein promotes the reaction [[the compound results in decreased response to morphine] which results in increased expression of TLR4 mRNA], in Spinal Cord (PMID 33607128)
- TCF7L2 protein promotes the reaction [[the compound results in decreased response to morphine] which results in increased expression of TLR4 mRNA], in Microglia, Cell Line (PMID 33607128)
- TCF7L2 protein promotes the reaction [[the compound results in decreased response to morphine] which results in increased expression of TLR4 protein], in Spinal Cord (PMID 33607128)
- TCF7L2 protein promotes the reaction [[the compound results in decreased response to morphine] which results in increased expression of TLR4 protein], in Microglia, Cell Line (PMID 33607128)
- TCF7L2 protein promotes the reaction [[the compound results in decreased response to morphine] which results in increased expression of TNF protein], in Spinal Cord (PMID 33607128)
- TCF7L2 protein promotes the reaction [[the compound results in decreased response to morphine] which results in increased expression of TNF protein], in Microglia, Cell Line (PMID 33607128)
- MJN110 inhibits the reaction [the compound results in increased response to organic substance], in Body Regions (PMID 26791602)
- the compound results in increased response to organic substance, in Body Regions (PMID 26791602)
- Antioxidants inhibits the reaction [the compound results in increased response to oxidative stress], in Macrophages, Cell Line (PMID 15039469)
- Antioxidants inhibits the reaction [the compound results in increased response to oxidative stress], in Liver (PMID 15379780)
- Ascorbic Acid inhibits the reaction [the compound results in increased response to oxidative stress], in Liver (PMID 15379780)
- diphenyleneiodonium inhibits the reaction [the compound results in increased response to oxidative stress], in Mesangial Cells (PMID 14871405)
- Glutathione inhibits the reaction [the compound results in increased response to oxidative stress], in Liver (PMID 15379780)
- the compound results in increased response to oxidative stress, in Macrophages, Cell Line (PMID 15039469)
- the compound results in increased response to oxidative stress, in Liver (PMID 15379780)
- the compound results in increased response to oxidative stress, in Mesangial Cells (PMID 14871405)
- Propranolol inhibits the reaction [the compound results in increased response to oxidative stress], in Macrophages, Cell Line (PMID 15039469)
- Saquinavir inhibits the reaction [the compound results in increased response to oxidative stress], in Mesangial Cells (PMID 14871405)
- TGFB1 protein affects the reaction [the compound results in increased response to oxidative stress], in Macrophages, Cell Line (PMID 15039469)
- the compound results in decreased response to pain, in Foot (PMID 23624290)
- the compound affects response to xenobiotic stimulus (PMID 23296104)
- 3-(1,1-dimethyl-heptyl)-1-hydroxy-9-methoxy-benzo(c)chromen-6-one inhibits the reaction [the compound results in decreased sensory perception of pain], in Foot (PMID 30504240)
- the compound results in decreased sensory perception of pain, in Foot (PMID 30504240)
- the compound deficiency results in decreased social behavior (PMID 27126842)
- the compound results in increased social behavior (PMID 37981055)

Compound: Morphine (MeSH D009020)
